Ovalbumin (part 5 of 10)
Mus musculus, Comparative Toxicogenomics Database, MeSH D010047

- [Dexamethasone co-treated with Curcumin] inhibits the reaction [[Ovalbumin co-treated with lipopolysaccharide, Escherichia coli O111 B4] results in increased expression of IL5 protein] (PMID 34998855)
- Dexamethasone inhibits the reaction [[Ovalbumin co-treated with Aluminum Hydroxide] results in increased expression of IL5 protein] (PMID 35481609)
- Dexamethasone inhibits the reaction [Ovalbumin results in increased expression of IL5 mRNA] (PMID 25287866, 37004399)
- Dexamethasone inhibits the reaction [Ovalbumin results in increased expression of IL5 protein] (PMID 31669322, 37004399)
- Dexamethasone inhibits the reaction [Ovalbumin results in increased secretion of IL5 protein] (PMID 36350155)
- dioscin inhibits the reaction [[Ovalbumin co-treated with Aluminum Hydroxide] results in increased expression of IL5 protein] (PMID 35481609)
- Emodin inhibits the reaction [Ovalbumin results in increased secretion of IL5 protein] (PMID 22484343)
- Glyburide inhibits the reaction [Ovalbumin results in increased expression of IL5 protein] (PMID 29545090)
- hydroxysafflor yellow A inhibits the reaction [Ovalbumin results in increased expression of IL5 protein] (PMID 37195255)
- lipoxin A4 inhibits the reaction [Ovalbumin results in increased expression of IL5 protein] (PMID 34537180)
- LTC4S promotes the reaction [Ovalbumin results in increased expression of IL5 protein] (PMID 21429049)
- Melatonin inhibits the reaction [Ozone promotes the reaction [Ovalbumin results in increased expression of IL5 protein]] (PMID 34146326)
- montelukast inhibits the reaction [Ovalbumin results in increased secretion of IL5 protein] (PMID 30696844)
- MYD88 gene mutant form inhibits the reaction [[Ovalbumin co-treated with Dust] results in increased expression of IL5 protein] (PMID 26882889)
- N-Acetylcysteinamide inhibits the reaction [Ovalbumin results in increased expression of IL5 protein] (PMID 18160846)
- [Nanotubes, Carbon co-treated with Ovalbumin] results in increased expression of IL5 protein (PMID 25807359)
- nonylphenol promotes the reaction [[Ovalbumin co-treated with Aluminum Hydroxide] results in increased expression of IL5 protein] (PMID 36029577)
- [Ovalbumin co-treated with Acrolein] results in increased expression of IL5 protein (PMID 30608172)
- [Ovalbumin co-treated with alpha-galactosylceramide] results in decreased secretion of IL5 protein (PMID 30803854)
- [Ovalbumin co-treated with Aluminum Hydroxide] results in increased expression of IL5 protein (PMID 35481609, 36029577)
- [Ovalbumin co-treated with aluminum sulfate] results in increased secretion of IL5 protein (PMID 38754639)
- [Ovalbumin co-treated with Benzo(a)pyrene] results in increased secretion of IL5 protein (PMID 37267060)
- [Ovalbumin co-treated with bisphenol A] results in increased expression of and results in increased secretion of IL5 protein (PMID 29737898)
- [Ovalbumin co-treated with bisphenol A] results in increased secretion of IL5 protein (PMID 31788436)
- [Ovalbumin co-treated with butylbenzyl phthalate] results in increased expression of IL5 protein (PMID 28392331)
- [Ovalbumin co-treated with Dust] results in increased expression of IL5 protein (PMID 26882889)
- [Ovalbumin co-treated with lipopolysaccharide, Escherichia coli O111 B4] results in increased expression of IL5 protein (PMID 34998855)
- Ovalbumin results in increased expression of and results in increased secretion of IL5 protein (PMID 29737898)
- [Ovalbumin results in increased susceptibility to butylbenzyl phthalate] which results in increased expression of IL5 protein (PMID 28392331)
- Ozone promotes the reaction [Ovalbumin results in increased expression of IL5 protein] (PMID 34146326)
- Particulate Matter promotes the reaction [Ovalbumin results in increased expression of IL5 protein] (PMID 32725971)
- Polymyxin B inhibits the reaction [[Ovalbumin co-treated with Dust] results in increased expression of IL5 protein] (PMID 26882889)
- saikosaponin D inhibits the reaction [Ovalbumin results in increased expression of IL5 protein] (PMID 31669322)
- STAT1 protein affects the reaction [[Nanotubes, Carbon co-treated with Ovalbumin] results in increased expression of IL5 protein] (PMID 25807359)
- STAT1 protein affects the reaction [Ovalbumin results in increased expression of IL5 protein] (PMID 25807359)
- syringin inhibits the reaction [Ovalbumin results in increased expression of IL5 protein] (PMID 33146439)
- thieno(2,3-c)isoquinolin-5-one inhibits the reaction [Ovalbumin results in increased expression of IL5 protein] (PMID 18261157)
- TLR2 gene mutant form promotes the reaction [[Ovalbumin co-treated with Dust] results in increased expression of IL5 protein] (PMID 26882889)
- TLR2 protein affects the reaction [[Ovalbumin co-treated with aluminum sulfate] results in increased secretion of IL5 protein] (PMID 38754639)
- TLR2 protein affects the reaction [U 0126 inhibits the reaction [[Ovalbumin co-treated with aluminum sulfate] results in increased secretion of IL5 protein]] (PMID 38754639)
- TLR4 gene mutant form promotes the reaction [[Ovalbumin co-treated with Dust] results in increased expression of IL5 protein] (PMID 26882889)
- U 0126 inhibits the reaction [[Ovalbumin co-treated with aluminum sulfate] results in increased secretion of IL5 protein] (PMID 38754639)
- wogonin inhibits the reaction [Ovalbumin results in increased expression of IL5 protein] (PMID 37004399)
- yupingfeng inhibits the reaction [Ovalbumin results in increased expression of IL5 mRNA] (PMID 37004399)
- yupingfeng inhibits the reaction [Ovalbumin results in increased expression of IL5 protein] (PMID 37004399)
- alpha-Tocopherol inhibits the reaction [Ozone promotes the reaction [Ovalbumin results in increased expression of IL6 protein]] (PMID 29284473)
- [Antigens, Bacterial co-treated with Ovalbumin] results in increased expression of IL6 mRNA (PMID 29067999)
- [asarum oil results in increased abundance of Oils, Volatile] inhibits the reaction [[Ovalbumin co-treated with Particulate Matter] results in increased expression of IL6 mRNA] (PMID 35335934)
- atractylodin inhibits the reaction [Ovalbumin results in increased expression of IL6 mRNA] (PMID 34152691)
- Dexamethasone inhibits the reaction [[Ovalbumin co-treated with Particulate Matter] results in increased expression of IL6 mRNA] (PMID 35335934)
- Dexamethasone inhibits the reaction [Ovalbumin results in increased expression of IL6 mRNA] (PMID 37004399)
- Dexamethasone inhibits the reaction [Ovalbumin results in increased expression of IL6 protein] (PMID 31669322, 37004399)
- hydroxysafflor yellow A inhibits the reaction [Ovalbumin results in increased expression of IL6 protein] (PMID 37195255)
- MYD88 gene mutant form inhibits the reaction [[Antigens, Bacterial co-treated with Ovalbumin] results in increased expression of IL6 mRNA] (PMID 29067999)
- MYD88 gene mutant form inhibits the reaction [[Ovalbumin co-treated with Dust] results in increased expression of IL6 protein] (PMID 26882889)
- [Ovalbumin co-treated with Dust] results in increased expression of IL6 protein (PMID 26882889)
- [Ovalbumin co-treated with Ozone] results in increased expression of IL6 protein (PMID 34760922)
- [Ovalbumin co-treated with Particulate Matter] results in increased expression of IL6 mRNA (PMID 35335934)
- Ozone promotes the reaction [Ovalbumin results in increased expression of IL6 protein] (PMID 29284473)
- Particulate Matter promotes the reaction [Ovalbumin results in increased expression of IL6 protein] (PMID 31836503)
- Polymyxin B inhibits the reaction [[Ovalbumin co-treated with Dust] results in increased expression of IL6 protein] (PMID 26882889)
- pseurotin d inhibits the reaction [Ovalbumin results in increased expression of IL6 protein] (PMID 36349590)
- saikosaponin D inhibits the reaction [Ovalbumin results in increased expression of IL6 protein] (PMID 31669322)
- SB 239063 inhibits the reaction [Ovalbumin results in increased expression of IL6 protein] (PMID 25287866)
- SB 239063 inhibits the reaction [Ozone promotes the reaction [Ovalbumin results in increased expression of IL6 protein]] (PMID 29284473)
- syringin inhibits the reaction [Ovalbumin results in increased expression of IL6 protein] (PMID 33146439)
- TLR2 protein affects the reaction [Ovalbumin results in increased expression of IL6 protein] (PMID 31836503)
- TLR2 protein affects the reaction [Particulate Matter promotes the reaction [Ovalbumin results in increased expression of IL6 protein]] (PMID 31836503)
- yupingfeng inhibits the reaction [Ovalbumin results in increased expression of IL6 mRNA] (PMID 37004399)
- yupingfeng inhibits the reaction [Ovalbumin results in increased expression of IL6 protein] (PMID 37004399)
- [Antigens, Bacterial co-treated with Ovalbumin] results in increased expression of IL6RA mRNA (PMID 29067999)
- MYD88 gene mutant form affects the reaction [[Antigens, Bacterial co-treated with Ovalbumin] results in increased expression of IL6RA mRNA] (PMID 29067999)
- [MYD88 gene mutant form affects the susceptibility to [Antigens, Bacterial co-treated with Ovalbumin]] which affects the expression of IL6ST mRNA (PMID 29067999)
- [Antigens, Bacterial co-treated with Ovalbumin] results in decreased expression of IL7 mRNA (PMID 29067999)
- MYD88 gene mutant form affects the reaction [[Antigens, Bacterial co-treated with Ovalbumin] results in decreased expression of IL7 mRNA] (PMID 29067999)
- [Antigens, Bacterial co-treated with Ovalbumin] results in increased expression of IL7R mRNA (PMID 29067999)
- MYD88 gene mutant form affects the reaction [[Antigens, Bacterial co-treated with Ovalbumin] results in increased expression of IL7R mRNA] (PMID 29067999)
- nonylphenol promotes the reaction [[Ovalbumin co-treated with Aluminum Hydroxide] results in increased expression of IL7R mRNA] (PMID 36029577)
- nonylphenol promotes the reaction [[Ovalbumin co-treated with Aluminum Hydroxide] results in increased expression of IL7R protein] (PMID 36029577)
- [Ovalbumin co-treated with Aluminum Hydroxide] results in increased expression of IL7R mRNA (PMID 36029577)
- [Ovalbumin co-treated with Aluminum Hydroxide] results in increased expression of IL7R protein (PMID 36029577)
- [MYD88 gene mutant form affects the susceptibility to [Antigens, Bacterial co-treated with Ovalbumin]] which affects the expression of IRAK1 mRNA (PMID 29067999)
- [Antigens, Bacterial co-treated with Ovalbumin] results in increased expression of IRAK2 mRNA (PMID 29067999)
- MYD88 gene mutant form affects the reaction [[Antigens, Bacterial co-treated with Ovalbumin] results in increased expression of IRAK2 mRNA] (PMID 29067999)
- [Antigens, Bacterial co-treated with Ovalbumin] results in increased expression of IRAK3 mRNA (PMID 29067999)
- MYD88 gene mutant form affects the reaction [[Antigens, Bacterial co-treated with Ovalbumin] results in increased expression of IRAK3 mRNA] (PMID 29067999)
- [Antigens, Bacterial co-treated with Ovalbumin] results in increased expression of IRF1 mRNA (PMID 29067999)
- MYD88 gene mutant form affects the reaction [[Antigens, Bacterial co-treated with Ovalbumin] results in increased expression of IRF1 mRNA] (PMID 29067999)
- [MYD88 gene mutant form affects the susceptibility to [Antigens, Bacterial co-treated with Ovalbumin]] which affects the expression of IRF4 mRNA (PMID 29067999)
- [Antigens, Bacterial co-treated with Ovalbumin] results in increased expression of IRF5 mRNA (PMID 29067999)
- MYD88 gene mutant form affects the reaction [[Antigens, Bacterial co-treated with Ovalbumin] results in increased expression of IRF5 mRNA] (PMID 29067999)
- [Antigens, Bacterial co-treated with Ovalbumin] results in increased expression of IRF7 mRNA (PMID 29067999)
- MYD88 gene mutant form affects the reaction [[Antigens, Bacterial co-treated with Ovalbumin] results in increased expression of IRF7 mRNA] (PMID 29067999)
- [MYD88 gene mutant form affects the susceptibility to [Antigens, Bacterial co-treated with Ovalbumin]] which affects the expression of IRF8 mRNA (PMID 29067999)
- [Antigens, Bacterial co-treated with Ovalbumin] results in increased expression of IRGM1 mRNA (PMID 29067999)
- MYD88 gene mutant form affects the reaction [[Antigens, Bacterial co-treated with Ovalbumin] results in increased expression of IRGM1 mRNA] (PMID 29067999)
- [Antigens, Bacterial co-treated with Ovalbumin] results in increased expression of ITGA2B mRNA (PMID 29067999)
- MYD88 gene mutant form affects the reaction [[Antigens, Bacterial co-treated with Ovalbumin] results in increased expression of ITGA2B mRNA] (PMID 29067999)
- [MYD88 gene mutant form affects the susceptibility to [Antigens, Bacterial co-treated with Ovalbumin]] which affects the expression of ITGA4 mRNA (PMID 29067999)
- [Antigens, Bacterial co-treated with Ovalbumin] results in increased expression of ITGA5 mRNA (PMID 29067999)
- MYD88 gene mutant form affects the reaction [[Antigens, Bacterial co-treated with Ovalbumin] results in increased expression of ITGA5 mRNA] (PMID 29067999)
- [MYD88 gene mutant form affects the susceptibility to [Antigens, Bacterial co-treated with Ovalbumin]] which affects the expression of ITGA6 mRNA (PMID 29067999)
- [MYD88 gene mutant form affects the susceptibility to [Antigens, Bacterial co-treated with Ovalbumin]] which affects the expression of ITGAL mRNA (PMID 29067999)
- [Antigens, Bacterial co-treated with Ovalbumin] results in increased expression of ITGAM mRNA (PMID 29067999)
- MYD88 gene mutant form affects the reaction [[Antigens, Bacterial co-treated with Ovalbumin] results in increased expression of ITGAM mRNA] (PMID 29067999)
- [Antigens, Bacterial co-treated with Ovalbumin] results in increased expression of ITGAX mRNA (PMID 29067999)
- MYD88 gene mutant form affects the reaction [[Antigens, Bacterial co-treated with Ovalbumin] results in increased expression of ITGAX mRNA] (PMID 29067999)
- [Antigens, Bacterial co-treated with Ovalbumin] results in increased expression of ITGB2 mRNA (PMID 29067999)
- MYD88 gene mutant form affects the reaction [[Antigens, Bacterial co-treated with Ovalbumin] results in increased expression of ITGB2 mRNA] (PMID 29067999)
- nonylphenol promotes the reaction [[Ovalbumin co-treated with Aluminum Hydroxide] results in increased phosphorylation of JAK1 protein] (PMID 36029577)
- [Ovalbumin co-treated with Aluminum Hydroxide] results in increased phosphorylation of JAK1 protein (PMID 36029577)
- Particulate Matter promotes the reaction [Ovalbumin results in increased phosphorylation of JAK1 protein] (PMID 32725971)
- [Antigens, Bacterial co-treated with Ovalbumin] results in increased expression of JAK2 mRNA (PMID 29067999)
- MYD88 gene mutant form affects the reaction [[Antigens, Bacterial co-treated with Ovalbumin] results in increased expression of JAK2 mRNA] (PMID 29067999)
- nonylphenol promotes the reaction [[Ovalbumin co-treated with Aluminum Hydroxide] results in increased phosphorylation of JAK2 protein] (PMID 36029577)
- [Ovalbumin co-treated with Aluminum Hydroxide] results in increased phosphorylation of JAK2 protein (PMID 36029577)
- Particulate Matter promotes the reaction [Ovalbumin results in increased phosphorylation of JAK2 protein] (PMID 32725971)
- [Antigens, Bacterial co-treated with Ovalbumin] results in increased expression of JAK3 mRNA (PMID 29067999)
- MYD88 gene mutant form affects the reaction [[Antigens, Bacterial co-treated with Ovalbumin] results in increased expression of JAK3 mRNA] (PMID 29067999)
- [Ovalbumin co-treated with Acrolein] results in increased expression of KEAP1 protein (PMID 30608172)
- [Antigens, Bacterial co-treated with Ovalbumin] results in decreased expression of KIT mRNA (PMID 29067999)
- [[Air Pollutants results in increased abundance of Particulate Matter] which co-treated with Ovalbumin] results in increased expression of KLK13 mRNA (PMID 32846909)
- [[Air Pollutants results in increased abundance of Particulate Matter] which co-treated with Ovalbumin] results in increased expression of KLK9 mRNA (PMID 32846909)
- [Antigens, Bacterial co-treated with Ovalbumin] results in increased expression of KLRA7 mRNA (PMID 29067999)
- [MYD88 gene mutant form affects the susceptibility to [Antigens, Bacterial co-treated with Ovalbumin]] which affects the expression of KLRD1 mRNA (PMID 29067999)
- [[Air Pollutants results in increased abundance of Particulate Matter] which co-treated with Ovalbumin] results in increased expression of KRT16 mRNA (PMID 32846909)
- [[Air Pollutants results in increased abundance of Particulate Matter] which co-treated with Ovalbumin] results in increased expression of KRT6B mRNA (PMID 32846909)
- [MYD88 gene mutant form affects the susceptibility to [Antigens, Bacterial co-treated with Ovalbumin]] which affects the expression of LAIR1 mRNA (PMID 29067999)
- [[Air Pollutants results in increased abundance of Particulate Matter] which co-treated with Ovalbumin] results in increased expression of LCE3A mRNA (PMID 32846909)
- [[Air Pollutants results in increased abundance of Particulate Matter] which co-treated with Ovalbumin] results in increased expression of LCE3B mRNA (PMID 32846909)
- [[Air Pollutants results in increased abundance of Particulate Matter] which co-treated with Ovalbumin] results in increased expression of LCE3E mRNA (PMID 32846909)
- [[Air Pollutants results in increased abundance of Particulate Matter] which co-treated with Ovalbumin] results in increased expression of LCE3F mRNA (PMID 32846909)
- [MYD88 gene mutant form affects the susceptibility to [Antigens, Bacterial co-treated with Ovalbumin]] which affects the expression of LCK mRNA (PMID 29067999)
- [[Air Pollutants results in increased abundance of Particulate Matter] which co-treated with Ovalbumin] results in increased expression of LCN2 mRNA (PMID 32846909)
- [Silicon Dioxide co-treated with Ovalbumin] results in increased expression of LCN2 protein (PMID 38380914)
- [Antigens, Bacterial co-treated with Ovalbumin] results in increased expression of LCP2 mRNA (PMID 29067999)
- MYD88 gene mutant form affects the reaction [[Antigens, Bacterial co-treated with Ovalbumin] results in increased expression of LCP2 mRNA] (PMID 29067999)
- [Ovalbumin co-treated with aluminum sulfate] results in increased expression of LGALS3 protein (PMID 38754639)
- TLR2 protein affects the reaction [[Ovalbumin co-treated with aluminum sulfate] results in increased expression of LGALS3 protein] (PMID 38754639)
- TLR2 protein affects the reaction [U 0126 inhibits the reaction [[Ovalbumin co-treated with aluminum sulfate] results in increased expression of LGALS3 protein]] (PMID 38754639)
- U 0126 inhibits the reaction [[Ovalbumin co-treated with aluminum sulfate] results in increased expression of LGALS3 protein] (PMID 38754639)
- [Antigens, Bacterial co-treated with Ovalbumin] results in increased expression of LIF mRNA (PMID 29067999)
- MYD88 gene mutant form affects the reaction [[Antigens, Bacterial co-treated with Ovalbumin] results in increased expression of LIF mRNA] (PMID 29067999)
- [Antigens, Bacterial co-treated with Ovalbumin] results in decreased expression of LILRA5 mRNA (PMID 29067999)
- MYD88 gene mutant form affects the reaction [[Antigens, Bacterial co-treated with Ovalbumin] results in decreased expression of LILRA5 mRNA] (PMID 29067999)
- [Antigens, Bacterial co-treated with Ovalbumin] results in increased expression of LILRA6 mRNA (PMID 29067999)
- MYD88 gene mutant form affects the reaction [[Antigens, Bacterial co-treated with Ovalbumin] results in increased expression of LILRA6 mRNA] (PMID 29067999)
- [Antigens, Bacterial co-treated with Ovalbumin] results in increased expression of LILRB3 mRNA (PMID 29067999)
- MYD88 gene mutant form affects the reaction [[Antigens, Bacterial co-treated with Ovalbumin] results in increased expression of LILRB3 mRNA] (PMID 29067999)
- [Antigens, Bacterial co-treated with Ovalbumin] results in increased expression of LILRB4 mRNA (PMID 29067999)
- MYD88 gene mutant form affects the reaction [[Antigens, Bacterial co-treated with Ovalbumin] results in increased expression of LILRB4 mRNA] (PMID 29067999)
- [Antigens, Bacterial co-treated with Ovalbumin] results in increased expression of LITAF mRNA (PMID 29067999)
- MYD88 gene mutant form affects the reaction [[Antigens, Bacterial co-treated with Ovalbumin] results in increased expression of LITAF mRNA] (PMID 29067999)
- [MYD88 gene mutant form affects the susceptibility to [Antigens, Bacterial co-treated with Ovalbumin]] which affects the expression of LTB mRNA (PMID 29067999)
- [Antigens, Bacterial co-treated with Ovalbumin] results in increased expression of LTB4R1 mRNA (PMID 29067999)
- MYD88 gene mutant form affects the reaction [[Antigens, Bacterial co-treated with Ovalbumin] results in increased expression of LTB4R1 mRNA] (PMID 29067999)
- [MYD88 gene mutant form affects the susceptibility to [Antigens, Bacterial co-treated with Ovalbumin]] which affects the expression of LTBR mRNA (PMID 29067999)
- [MYD88 gene mutant form affects the susceptibility to [Antigens, Bacterial co-treated with Ovalbumin]] which affects the expression of LY86 mRNA (PMID 29067999)
- [Antigens, Bacterial co-treated with Ovalbumin] results in increased expression of LY96 mRNA (PMID 29067999)
- [Antigens, Bacterial co-treated with Ovalbumin] results in decreased expression of MAF mRNA (PMID 29067999)
- MYD88 gene mutant form affects the reaction [[Antigens, Bacterial co-treated with Ovalbumin] results in decreased expression of MAF mRNA] (PMID 29067999)
- [MYD88 gene mutant form affects the susceptibility to [Antigens, Bacterial co-treated with Ovalbumin]] which affects the expression of MAP4K1 mRNA (PMID 29067999)
- [MYD88 gene mutant form affects the susceptibility to [Antigens, Bacterial co-treated with Ovalbumin]] which affects the expression of MAP4K4 mRNA (PMID 29067999)
- 2-(2-amino-3-methoxyphenyl)-4H-1-benzopyran-4-one inhibits the reaction [[Particulate Matter results in increased susceptibility to [ovalbumin-alum co-treated with Ovalbumin]] which results in increased phosphorylation of MAPK1 protein] (PMID 30481581)
- [Ovalbumin co-treated with aluminum sulfate] results in increased phosphorylation of MAPK1 protein (PMID 38754639)
- [Particulate Matter results in increased susceptibility to [ovalbumin-alum co-treated with Ovalbumin]] which results in increased phosphorylation of MAPK1 protein (PMID 30481581)
- TLR2 protein affects the reaction [[Ovalbumin co-treated with aluminum sulfate] results in increased phosphorylation of MAPK1 protein] (PMID 38754639)
- U 0126 affects the reaction [TLR2 protein affects the reaction [[Ovalbumin co-treated with aluminum sulfate] results in increased phosphorylation of MAPK1 protein]] (PMID 38754639)
- [Antigens, Bacterial co-treated with Ovalbumin] results in increased expression of MAPK11 mRNA (PMID 29067999)
- MYD88 gene mutant form affects the reaction [[Antigens, Bacterial co-treated with Ovalbumin] results in increased expression of MAPK11 mRNA] (PMID 29067999)
- [[Air Pollutants results in increased abundance of Ozone] which co-treated with Ovalbumin] results in increased phosphorylation of MAPK14 protein (PMID 24188200)
- alpha-Tocopherol inhibits the reaction [[Ovalbumin co-treated with Ozone] results in increased phosphorylation of MAPK14 protein] (PMID 29284473)
- Dexamethasone inhibits the reaction [Ovalbumin results in increased phosphorylation of MAPK14 protein] (PMID 24188200)
- Dexamethasone inhibits the reaction [Ozone promotes the reaction [Ovalbumin results in increased phosphorylation of MAPK14 protein]] (PMID 25287866)
- [Ovalbumin co-treated with Ozone] results in increased phosphorylation of MAPK14 protein (PMID 29284473)
- Ovalbumin promotes the reaction [Ozone results in increased phosphorylation of MAPK14 protein] (PMID 29284473)
- Ozone promotes the reaction [Ovalbumin results in increased phosphorylation of MAPK14 protein] (PMID 25287866)
- SB 239063 inhibits the reaction [[Air Pollutants results in increased abundance of Ozone] promotes the reaction [Ovalbumin results in increased phosphorylation of MAPK14 protein]] (PMID 24188200)
- SB 239063 inhibits the reaction [[[Air Pollutants results in increased abundance of Ozone] which co-treated with Ovalbumin] results in increased phosphorylation of MAPK14 protein] (PMID 24188200)
- SB 239063 inhibits the reaction [[Ovalbumin co-treated with Ozone] results in increased phosphorylation of MAPK14 protein] (PMID 29284473)
- SB 239063 inhibits the reaction [Ozone promotes the reaction [Ovalbumin results in increased phosphorylation of MAPK14 protein]] (PMID 25287866)
- 2-(2-amino-3-methoxyphenyl)-4H-1-benzopyran-4-one inhibits the reaction [[Particulate Matter results in increased susceptibility to [ovalbumin-alum co-treated with Ovalbumin]] which results in increased phosphorylation of MAPK3 protein] (PMID 30481581)
- [Aluminum Hydroxide co-treated with Ovalbumin] affects the expression of MAPK3 mRNA (PMID 36855022)
- cang er zi wan affects the reaction [[Aluminum Hydroxide co-treated with Ovalbumin] affects the expression of MAPK3 mRNA] (PMID 36855022)
- [Ovalbumin co-treated with aluminum sulfate] results in increased phosphorylation of MAPK3 protein (PMID 38754639)
- [Particulate Matter results in increased susceptibility to [ovalbumin-alum co-treated with Ovalbumin]] which results in increased phosphorylation of MAPK3 protein (PMID 30481581)
- TLR2 protein affects the reaction [[Ovalbumin co-treated with aluminum sulfate] results in increased phosphorylation of MAPK3 protein] (PMID 38754639)
- U 0126 affects the reaction [TLR2 protein affects the reaction [[Ovalbumin co-treated with aluminum sulfate] results in increased phosphorylation of MAPK3 protein]] (PMID 38754639)
- Dexamethasone inhibits the reaction [[Ovalbumin co-treated with aluminum sulfate] results in increased expression of MAPK8 mRNA] (PMID 27660012)
- Gu-Ben-Fang-Xiao decoction inhibits the reaction [[Ovalbumin co-treated with aluminum sulfate] results in increased expression of MAPK8 mRNA] (PMID 27660012)
- Gu-Ben-Fang-Xiao decoction inhibits the reaction [[Ovalbumin co-treated with aluminum sulfate] results in increased expression of MAPK8 protein] (PMID 27660012)
- montelukast inhibits the reaction [[Ovalbumin co-treated with aluminum sulfate] results in increased expression of MAPK8 protein] (PMID 27660012)
- [Ovalbumin co-treated with aluminum sulfate] results in increased expression of MAPK8 mRNA (PMID 27660012)
- [Ovalbumin co-treated with aluminum sulfate] results in increased expression of MAPK8 protein (PMID 27660012)
- [Ovalbumin co-treated with aluminum sulfate] results in increased phosphorylation of MAPK8 protein (PMID 38754639)
- TLR2 protein affects the reaction [[Ovalbumin co-treated with aluminum sulfate] results in increased phosphorylation of MAPK8 protein] (PMID 38754639)
- [Antigens, Bacterial co-treated with Ovalbumin] results in increased expression of MAPKAPK2 mRNA (PMID 29067999)
- MYD88 gene mutant form affects the reaction [[Antigens, Bacterial co-treated with Ovalbumin] results in increased expression of MAPKAPK2 mRNA] (PMID 29067999)
- [Antigens, Bacterial co-treated with Ovalbumin] results in increased expression of MARCO mRNA (PMID 29067999)
- MYD88 gene mutant form affects the reaction [[Antigens, Bacterial co-treated with Ovalbumin] results in increased expression of MARCO mRNA] (PMID 29067999)
- [Antigens, Bacterial co-treated with Ovalbumin] results in increased expression of MBP mRNA (PMID 29067999)
- MYD88 gene mutant form affects the reaction [[Antigens, Bacterial co-treated with Ovalbumin] results in increased expression of MBP mRNA] (PMID 29067999)
- [MYD88 gene mutant form affects the susceptibility to [Antigens, Bacterial co-treated with Ovalbumin]] which affects the expression of MIF mRNA (PMID 29067999)
- [[Air Pollutants results in increased abundance of Particulate Matter] which co-treated with Ovalbumin] results in decreased expression of MIR450-2 mRNA (PMID 36068749)
- [asarum oil results in increased abundance of Oils, Volatile] inhibits the reaction [[Ovalbumin co-treated with Particulate Matter] results in increased expression of MMP2 mRNA] (PMID 35335934)
- Dexamethasone inhibits the reaction [[Ovalbumin co-treated with Particulate Matter] results in increased expression of MMP2 mRNA] (PMID 35335934)
- [Ovalbumin co-treated with Particulate Matter] results in increased expression of MMP2 mRNA (PMID 35335934)
- [[Air Pollutants results in increased abundance of Particulate Matter] which co-treated with Ovalbumin] results in increased expression of MMP3 mRNA (PMID 32846909)
- [asarum oil results in increased abundance of Oils, Volatile] inhibits the reaction [[Ovalbumin co-treated with Particulate Matter] results in increased expression of MMP9 mRNA] (PMID 35335934)
- Curcumin inhibits the reaction [[Ovalbumin co-treated with lipopolysaccharide, Escherichia coli O111 B4] results in increased activity of MMP9 protein] (PMID 34998855)
- [Dexamethasone co-treated with Curcumin] inhibits the reaction [[Ovalbumin co-treated with lipopolysaccharide, Escherichia coli O111 B4] results in increased expression of and results in increased activity of MMP9 protein] (PMID 34998855)
